Hippo pathway, a vital growth regulator of cell proliferation and apoptosis was initially identified by mosaic screens in Drosophila melanogaster (,)
Expression of Yes-Associated Protein, YAP, in Common Solid Tumors. Angela A. Steinhardt, et al. Hum Pathol. ;39(11):1582-1589. PMC2720436, F1

The Hippo pathway, a vital growth regulator of cell proliferation and apoptosis was initially identified by mosaic screens in Drosophila melanogaster (,). Information that is known about the Hippo pathway in Drosophila is likely directly applicable to mammalian systems as it has been shown that mammalian homologs are capable of rescuing Drosophila mutants defective in Hippo signaling (-). The components of this pathway which are highly conserved in mammals include the following: YAP (Yes-associated protein), Lats1/2, Mob, Mst1/2, Sav, Merlin, Expanded 1/2, and Fat 4 () (). Hippo (Hpo) and Warts (Wts), two significant core pathway components, belong to the Sterile 20 (Ste20) and Nuclear Dbf2-related (NDR) serine/threonine protein kinase families, respectively (,-). Salvador (Sav), a third major component of the Hippo pathway, is a scaffold protein with two WW domains and is homologous to the human ww45 protein (,). YAP, one of the highly conserved components in mammals, is considered to be a nuclear effector of the Hippo pathway (,). It has been noted that loss of critical components of the Hippo pathway can lead to uncontrolled cell growth, which implicates this as a tumor suppressor pathway ().

Possible Homo sapiens genes, matched automatically to the figure's text: MST1, LATS1, BIRC5, BIRC2, MCL1
